A drug group

Name of this drug group: Pradigastat
KEGG drug group DG01846

Members:
D10664  Pradigastat (USAN)
D10657  Pradigastat sodium (USAN)
